Reaction catalysed:
- (5Z,8Z,11Z,14Z)-eicosatetraenoate + ATP + CoA = (5Z,8Z,11Z,14Z)-eicosatetraenoyl-CoA + AMP + diphosphate
Rhea reactions: (5Z,8Z,11Z,14Z)-eicosatetraenoate + ATP + CoA = (5Z,8Z,11Z,14Z)-eicosatetraenoyl-CoA + AMP + diphosphate (RHEA:19713)
Cofactors recorded on its proteins: Mg(2+) (15)

Swiss-Prot proteins (42 in 9 organisms):
- Bos taurus (Bovine): ACSBG1 (Q2KHW5), SLC27A1 (Q3ZKN0)
- Cavia porcellus (Guinea pig): ACSL1 (Q9JID6)
- Gallus gallus (Chicken): ACSBG2 (Q5ZKR7)
- Homo sapiens (Human): ACSBG1 (Q96GR2), ACSBG2 (Q5FVE4), ACSL1 (P33121), ACSL3 (O95573), ACSL4 (O60488), ACSL5 (Q9ULC5), ACSL6 (Q9UKU0), SLC27A1 (Q6PCB7), SLC27A2 (O14975), SLC27A3 (Q5K4L6), SLC27A4 (Q6P1M0), SLC27A6 (Q9Y2P4)
- Macaca fascicularis (Crab-eating macaque) (Cynomolgus monkey): ACSBG1 (Q4R4P9), SLC27A4 (Q4R3Y4)
- Mus musculus (Mouse): Acsbg1 (Q99PU5), Acsbg2 (Q2XU92), Acsl1 (P41216), Acsl3 (Q9CZW4), Acsl4 (Q9QUJ7), Acsl5 (Q8JZR0), Acsl6 (Q91WC3), Slc27a1 (Q60714), Slc27a2 (O35488), Slc27a3 (O88561), Slc27a4 (Q91VE0), Slc27a6 (E9Q9W4)
- Pongo abelii (Sumatran orangutan) (Pongo pygmaeus abelii): ACSL3 (Q5R668), SLC27A4 (Q5RDY4)
- Rattus norvegicus (Rat): Acsbg1 (Q924N5), Acsbg2 (A1L1K7), Acsl1 (P18163), Acsl3 (Q63151), Acsl4 (O35547), Acsl5 (O88813), Acsl6 (P33124), Slc27a1 (P97849), Slc27a2 (P97524)
- Xenopus laevis (African clawed frog): acsbg2 (Q7ZYC4)

This is EC 6.2.1.15, arachidonate--CoA ligase.
Other names: arachidonoyl-CoA synthetase
Class: Ligases (EC 6.-.-.-) > Forming carbon-sulfur bonds (EC 6.2.-.-) > Acid--thiol ligases (EC 6.2.1.-)
Comments:
- 8,11,14-icosatrienoate, but not the other long-chain fatty acids, can act in place of arachidonate.
- Not identical with EC 6.2.1.3.
